Relations of Homo sapiens FAM98B in HumanCyc, through Pathway Commons
These relations were computed from reaction records, so a cited paper may support only one of the underlying steps.

FAM98B catalyses a step that precedes the step catalysed by GUK1 [PMID 8663313, 21311021]; NT5C2 [PMID 10766785, 21311021].